# ArgR regulon

Organism: Pseudoalteromonas haloplanktis TAC125
Source: RegPrecise 3
Regulator type: Transcription factor
Regulation mode: repressor (activator)
Size: 10 genes in 4 operons
Method: comparative genomics reconstruction; positions are relative to the first gene's start codon

Regulated operons:
Operon argC-argB-argF-argG-argH
  Sites: ATTGCATAACAATATAAA at -196 (score 4.7); GATGAATATCAATTCACT at -169 (score 4.6); TAAGCATAAATATTTTAA at -148 (score 4.1)
  argC (PSHAa2291): N-acetyl-gamma-glutamyl-phosphate reductase (EC 1.2.1.38)
  argB (PSHAa2290): Acetylglutamate kinase (EC 2.7.2.8)
  argF (PSHAa2289): Ornithine carbamoyltransferase (EC 2.1.3.3)
  argG (PSHAa2288): Argininosuccinate synthase (EC 6.3.4.5)
  argH (PSHAa2287): Argininosuccinate lyase (EC 4.3.2.1) / N-acetylglutamate synthase (EC 2.3.1.1)
Operon argR
  Site: GCTGCATAATTATTCGTT at -37 (score 4.7)
  argR (PSHAa2659): Arginine metabolism transcriptional regulator ArgR
Operon astC-astA-astD
  Site: ACCAAATAGTTATTCACT at -241 (score 4.1)
  astC (PSHAa0194): Succinylornithine transaminase (EC 2.6.1.81)
  astA (PSHAa0195): Arginine N-succinyltransferase (EC 2.3.1.109)
  astD (PSHAa0196): Succinylglutamic semialdehyde dehydrogenase (EC 1.2.1.71)
Operon argE
  Sites: TTAAAATATTTATGCTTA at -94 (score 3.8); AGTGAATTGATATTCATC at -73 (score 4.3); TTTATATTGTTATGCAAT at -46 (score 4.4)
  argE (PSHAa2292): Acetylornithine deacetylase (EC 3.5.1.16)

Biological process: Arginine biosynthesis; Arginine degradation
Effector: Arginine
Regulator family: ArgR
Regulator locus tag: PSHAa2659
Regulog: ArgR - Alteromonadales
